Q6PJF2
Organism: Homo sapiens

Complexes listed under this subunit:
1. Q6PJF2 x2 [PDB; PDB:1dn0, PDB:1qlr]